Pathway figure: Activation of ERK results in negative feedback regulation of pathway activation by direct phosphorylation of upstream components of the pathway, namely MEK1, B-Raf and C-Raf, and Sos
Paper: Extracellular Regulated Kinases: Signaling from Ras to ERK Substrates to Control Biological Outcomes. Scott T. Eblen. Adv Cancer Res. 2018;138:99-142. PMC6007982, F3
